Organism: Anaplasma marginale (strain Florida)

Sub-pathway: glycine from L-serine
Step 1 of 1: Serine hydroxymethyltransferase, gene glyA (AMF_122), UniProt B9KHP8, EC 2.1.2.1
  (6R)-5,10-methylene-5,6,7,8-tetrahydrofolate + glycine + H2O = (6S)-5,6,7,8-tetrahydrofolate + L-serine [RHEA:15481]
  Cofactors: pyridoxal 5'-phosphate
  Location: Cytoplasm
  Evidence for the pathway: by sequence model

Pathway: glycine biosynthesis (amino-acid biosynthesis) in Anaplasma marginale (strain Florida).
